Pathway figure: Cardiac Light Chain Amyloidosis: The Role of Metal Ions in Oxidative Stress and Mitochondrial Damage
Paper: Cardiac Light Chain Amyloidosis: The Role of Metal Ions in Oxidative Stress and Mitochondrial Damage. Luisa Diomede, et al. Antioxid Redox Signal. 2017 Sep 20;27(9):567-582. PMC5567464, F8

Caption: Proposed model for metal ion involvement in the mechanism underlying the LC-induced toxicity. Based on our current knowledge, redox-active transition metals, particularly copper, drive the ability of cardiotoxic LC to produce ROS in vivo. The excessive production of ROS can directly target the pharyngeal cells, damaging the organelle functions and the ultrastructure, particularly at the mitochondrial level. ROS can be also produced as a result of the mitochondrial dysfunction requiring copper and iron for the activation of the enzymes involved in the oxidative phosphorylation pathway. Intracellular signaling events aimed at limiting and repairing the stress-induced damage are activated. Mitochondria reacts to ROS by inducing the expression of the scavenger protein SOD-3. In addition, the chaperone HSP-16.2, an αB-crystallin-related protein, is activated as well as the nuclear translocation of the FOXO/DAF-16 transcription factor. This last one can trigger a secondary ROS-induced cellular response by inducing the transcription of stress-responsive genes, including hsp-16.2 and sod-3, and controlling longevity. FOXO, forkhead transcription factors.
